O-Glycan Biosynthesis in Mus musculus
Subsystem of iMM1415, a genome-scale metabolic model of Mus musculus. It holds 13 reactions and 7 genes.

1. Alpha 1,4-N-acetylglucosaminyltransferase, Golgi apparatus
   Core2 g + UDP-N-acetyl-D-glucosamine => GlcNAc-alpha-1,4-Core 2 + H+ + UDP C9H11N2O12P2  (golgi apparatus)
   Genes: A4gnt

2. Core 3 beta-GlcNAc-transferase, Golgi apparatus, EC 2.4.1.147
   Tn antigen g + UDP-N-acetyl-D-glucosamine => Core3 g + H+ + UDP C9H11N2O12P2  (golgi apparatus)
   Genes: B3gnt6

3. Core 4 beta6-GalNAc-transferase, Golgi apparatus, EC 2.4.1.148
   Core3 g + UDP-N-acetyl-D-glucosamine => Core4 g + H+ + UDP C9H11N2O12P2  (golgi apparatus)
   Genes: Gcnt3

4. Core 5 alpha-GalNAc-transferase, Golgi apparatus
   Tn antigen g + UDP-N-acetyl-D-galactosamine => Core5 g + H+ + UDP C9H11N2O12P2  (golgi apparatus)

5. Core 6 beta-GlcNAc-transferase A, Golgi apparatus
   Tn antigen g + UDP-N-acetyl-D-glucosamine => Core6 g + H+ + UDP C9H11N2O12P2  (golgi apparatus)
   Genes: Gcnt1

6. N-acetylgalactosamine 4-beta-galactosyltransferase, Golgi apparatus
   Core6 g + UDPgalactose => F1alpha + H+ + UDP C9H11N2O12P2  (golgi apparatus)

7. Core 7 alpha-GalNAc-transferase, Golgi apparatus
   Tn antigen g + UDP-N-acetyl-D-galactosamine => Core7 g + H+ + UDP C9H11N2O12P2  (golgi apparatus)

8. N-acetylgalactosamine 3-alpha-galactosyltransferase, Golgi apparatus
   Tn antigen g + UDPgalactose => Core8 g + H+ + UDP C9H11N2O12P2  (golgi apparatus)

9. N-acetylgalactosamine 3-beta-galactosyltransferase, Golgi apparatus, EC 2.4.1.122
   Tn antigen g + UDPgalactose => T antigen (core 1) + H+ + UDP C9H11N2O12P2  (golgi apparatus)
   Genes: C1galt1

10. Alpha 1,4-N-acetylglucosaminyltransferase, Golgi apparatus
   T antigen (core 1) + UDP-N-acetyl-D-glucosamine => GlcNAc-alpha-1,4-Core 1 + H+ + UDP C9H11N2O12P2  (golgi apparatus)
   Genes: A4gnt

11. Beta-galactoside alpha-2,3-sialyltransferase (T antigen)
   T antigen (core 1) + CMP-N-acetylneuraminate => CMP C9H12N3O8P + H+ + ST antigen g  (golgi apparatus)
   Genes: St3gal1 or St3gal1

12. Alpha-N-acetylgalactosaminide alpha-2,6-sialyltransferase
   CMP-N-acetylneuraminate + ST antigen g => CMP C9H12N3O8P + DsT antigen g + H+  (golgi apparatus)
   Genes: St6galnac1

13. Alpha-N-acetylgalactosaminide alpha-2,6-sialyltransferase, EC 2.4.99.3
   Tn antigen g + CMP-N-acetylneuraminate => CMP C9H12N3O8P + H+ + STn antigen g  (golgi apparatus)
   Genes: St6galnac1

Genes: A4gnt, B3gnt6, Gcnt3, Gcnt1, C1galt1, St6galnac1, St3gal1